Drug: Beloxepin (USAN/INN)
KEGG drug D03071

[Properties]
  Formula: C19H21NO2
  Exact mass: 295.1572
  Mol weight: 295.37

[Efficacy]
  Antidepressant

[Class]
  Neuropsychiatric agent
  DG01729  Tetracyclic antidepressant

[Classification]
  Drug groups > Neuropsychiatric agent > DG01729  Tetracyclic antidepressant

[Cross-references]
  CAS: 135928-30-2
  PubChem: 17397226
  LigandBox: D03071
